acbd5b, acyl-CoA binding domain containing 5b (Danio rerio)
===========================================================

Lipid-related gene in the LIPID MAPS Proteome Database (LMP012301). Gene ID 100004736. UniProt A5WV69.

Synonyms: si:ch211-112d19.6
Alternate names: acyl-CoA-binding domain-containing protein 5-B; acyl-Coenzyme A binding domain containing 5b
Function: Binds medium- and long-chain acyl-CoA esters. {ECO:0000250}.
Similarity: Contains 1 ACB (acyl-CoA-binding) domain. {ECO:0000255 PROSITE-ProRule:PRU00573}.
Subcellular Location: Membrane {ECO:0000255}; Single-pass membrane protein {ECO:0000255}.
GO function: fatty-acyl-CoA binding (IEA); lipid binding (IEA)
GO process: transport (IEA)
GO component: integral component of membrane (IEA)
Domains: Acyl-CoA-binding protein, ACBP; Acyl-CoA-binding protein, ACBP, conserved site; FERM/acyl-CoA-binding protein, 3-helical bundle